aurachin A, B, C and D biosynthesis (MetaCyc pathway)

11 reactions in ModelSEED biochemistry, ordered through shared intermediates.

1. ATP + CoA + Anthranilate <=> PPi + AMP + Anthranilyl-CoA
  Anthranilate:CoA ligase (AMP-forming), rxn00723; EC 6.2.1.32; dG'0 -2.8 +/- 0.4 kcal/mol (eQuilibrator)
2. 2 H+ + 2 Malonyl-CoA + Anthranilyl-CoA => 3 CoA + 3 CO2 + 2-methyl-4-hydroxyquinoline
  unnamed reaction, rxn40985
3. Farnesyldiphosphate + 2-methyl-4-hydroxyquinoline => PPi + Aurachin D
  unnamed reaction, rxn47259
4. NADPH + O2 + H+ + Aurachin D => H2O + NADP + aurachin-C
  unnamed reaction, rxn40717
5. O2 + H+ + aurachin-C + NADH-P-OR-NOP <=> H2O + NAD-P-OR-NOP + 2-hydroxy-1a-methyl-7a-[(2E,6E)-farnesyl]-1a,2-dihydrooxireno[2,3-b]quinolin-7(7aH)-one
  unnamed reaction, rxn42727
6. 2-hydroxy-1a-methyl-7a-[(2E,6E)-farnesyl]-1a,2-dihydrooxireno[2,3-b]quinolin-7(7aH)-one <=> 4-hydroxy-2-methyl-4-[(2E,6E)-3,7,11-trimethyldodeca-2,6,10-trien-1-yl]quinolin-3(4H)-one 1-oxide
  unnamed reaction, rxn47172
7. 4-hydroxy-2-methyl-4-[(2E,6E)-3,7,11-trimethyldodeca-2,6,10-trien-1-yl]quinolin-3(4H)-one 1-oxide <=> 4-hydroxy-2-methyl-3-oxo-4-farnesyl-3,4-dihydroquinoline-1-oxide
  unnamed reaction, rxn42127; dG'0 0.0 +/- 0.0 kcal/mol (eQuilibrator)
8. NAD-P-OR-NOP + 3,4-dihydroxy-2-methyl-4-farnesyl-3H-quinolin-1-ium-1-olate <=> H+ + NADH-P-OR-NOP + 4-hydroxy-2-methyl-3-oxo-4-farnesyl-3,4-dihydroquinoline-1-oxide
  unnamed reaction, rxn44308
9. 3,4-dihydroxy-2-methyl-4-farnesyl-3H-quinolin-1-ium-1-olate => H2O + H+ + aurachin B
  unnamed reaction, rxn46554
10. O2 + H+ + NADH-P-OR-NOP + aurachin B <=> H2O + NAD-P-OR-NOP + aurachin B epoxide
  unnamed reaction, rxn47096
11. H+ + aurachin B epoxide <=> aurachin A
  unnamed reaction, rxn45516

Classes: Aurachin Biosynthesis; Antibiotic Biosynthesis; Secondary Metabolite Biosynthesis